Pathway: ergosterol biosynthesis
Organism: Candida dubliniensis (strain CD36 / ATCC MYA-646 / CBS 7987 / NCPF 3949 / NRRL Y-17841) (Yeast)

Class: Steroid metabolism

Sub-pathway: ergosterol from zymosterol
Step 3 of 5: Delta(7)-sterol 5(6)-desaturase, gene ERG3, UniProt Q8NJ57, EC 1.14.19.20
  a Delta(7)-sterol + 2 Fe(II)-[cytochrome b5] + O2 + 2 H(+) = a Delta(5),Delta(7)-sterol + 2 Fe(III)-[cytochrome b5] + 2 H2O [RHEA:54320]
  Cofactors: Fe cation
  Location: Endoplasmic reticulum membrane; Multi-pass membrane protein
  Function: Catalyzes the introduction of a C-5 double bond in the B ring of ergosterol. May contribute to the regulation of ergosterol biosynthesis.
